Multivesicular body
Organism: Homo sapiens
Source: UniProt location, location

Members (8):
APOE, ARAP1, CD63, ECPAS, GFRA1, LRAT, NEDD4L, PMEL